Kogan2013 - A mathematical model for the immunotherapeutic control of the TH1 TH2 imbalance in melanoma (BioModels BIOMD0000000881)

Publication: doi:10.3934/dcdsb.2013.18.1017
Annotated as: NCIT:C18670, NCIT:C20496, NCIT:C20514, NCIT:C20512

This is a mathematical model describing the imbalance between T helper (Th1/Th2) cell types in melanome patients, together with its regulation via IL-12 treatment. The model focuses on the interactions between the two T helper cell types as mediated by their respective key cytokines, interferon gamma and IL-10.
Publication: A mathematical model for the immunotherapeutic control of the TH1/TH2 imbalance in melanoma | Kogan, Y., Agur, Z., Elishmereni, M. | Discrete and Continuous Dynamical Systems - Series B , 6/ 2016 , Volume 18 , Issue 4 , pages: 1017-1030 , DOI: 10.3934/dcdsb.2013.18.1017 | 10 Hate'ena St., Bene Ataroth 60991, Israel | Aggressive cancers develop immune suppression mechanisms, allowing them to evade specific immune responses. Patients with active melanoma are polarized towards a T helper (Th) 2-type immune phenotype, which subverts effective anticancer Th1-type cellular immunity. The pro-inammatory factor, interleukin (IL)-12, can potentially restore Th1 responses in such patients, but still shows limited clinical efficacy and substantial side effects. We developed a model for the Th1/Th2 imbalance in melanoma patients and its regulation via IL-12 treatment. The model focuses on the interactions between the two Th cell types as mediated by their respective key cytokines, interferon (IFN)-γ and IL-10. Theoretical and numerical analysis showed a landscape consisting of a single, globally attracting steady state, which is stable under large ranges of relevant parameter values. Our results suggest that in melanoma, the cellular arm of the immune system cannot reverse tumor immunotolerance naturally, and that immunotherapy may be the only way to overturn tumor dominance. We have shown that given a toxicity threshold for IFNγ, the maximal allowable IL-12 concentration to yield a Th1-polarized state can be estimated. Moreover, our analysis pinpoints the IL-10 secretion rate as a significant factor inuencing the Th1:Th2 balance, suggesting its use as a personal immunomarker for prognosis.

Compartments: compartment (size 1) NCIT:C94498

Species
- T_1: initial 500000; CL:0000545
- T_2: initial 1e+06; CL:0000546
- G: initial 1; NCIT:C20496
- I: initial 1; NCIT:C20512

Reactions
1. Th1_Recruitment: (nothing) => T_1
   modifier: I (lowers the rate)
   rate = compartment * Function_for_Th1_Recruitment(r_T, b_1, I, c_1, L, d_1)
   GO:0035687
2. Th1_Elimination: T_1 => (nothing)
   rate = compartment * mu_T * T_1
   GO:0008219
3. Th2_Recruitment: (nothing) => T_2
   modifier: G (lowers the rate)
   rate = compartment * Function_for_Th2_Recruitment(c_2, L, d_1, r_T, b_2, G)
   GO:0035684
4. Th2_Elimination: T_2 => (nothing)
   rate = compartment * mu_T * T_2
   GO:0008219
5. IFN-gamma_Production_NK_CTL: (nothing) => G
   rate = compartment * Function_for_IFN_gamma_Production_NK_CTL(p_G, c_G, L, d_G)
   GO:0072643
6. IFN-gamma_Production_Th2: (nothing) => G
   modifiers: T_1 (raises the rate), I (lowers the rate)
   rate = compartment * Function_for_IFN_gamma_Production_Th2(q_G, T_1, a_G, b_G, I, e_G, L, f_G)
   GO:0072643
7. IFN-gamma_Elimination: G => (nothing)
   rate = compartment * mu_G * G
8. IL-10_Production_DC: (nothing) => I
   modifier: G (lowers the rate)
   rate = compartment * Function_for_IL_10_Production_DC(p_I, a_I, b_I, G)
   GO:0072608
9. IL-10_Production_Th1: (nothing) => I
   modifier: T_2 (raises the rate)
   rate = compartment * Function_for_IL_10_Production_Th1(q_I, T_2)
   GO:0072608
10. IL-10_Elimination: I => (nothing)
   rate = compartment * mu_I * I

Rules and equations
- T_1_e5 = T_1 / 100000
- T_2_e5 = T_2 / 100000

Functions
- Function_for_IL_10_Production_DC(p_I, a_I, b_I, G) = p_I * (a_I + (1 - a_I) * b_I / (G + b_I))
- Function_for_Th2_Recruitment(c_2, L, d_1, r_T, b_2, G) = (c_2 + (1 - c_2) * d_1 / (L + d_1)) * r_T * b_2 / (b_2 + G)
- Function_for_IFN_gamma_Production_Th2(q_G, T_1, a_G, b_G, I, e_G, L, f_G) = q_G * T_1 * (a_G + (1 - a_G) * b_G / (I + b_G)) * (1 + e_G * L / (L + f_G))
- Function_for_Th1_Recruitment(r_T, b_1, I, c_1, L, d_1) = (1 + c_1 * L / (L + d_1)) * r_T * b_1 / (b_1 + I)
- Function_for_IFN_gamma_Production_NK_CTL(p_G, c_G, L, d_G) = p_G * (1 + c_G * L / (L + d_G))
- Function_for_IL_10_Production_Th1(q_I, T_2) = q_I * T_2

Parameters
mu_T = 0.001; r_T = 1000; a_1 = 0; b_1 = 0.35; a_2 = 0; b_2 = 0.18; mu_G = 0.6; q_G = 1e-07; p_G = 0.016; a_G = 0.59; b_G = 0.13; mu_I = 0.36
q_I = 1e-07; p_I = 0.5; a_I = 0.12; b_I = 0.025; c_1 = 30; d_1 = 0.8; d_2 = 0.8; c_2 = 0.1; c_G = 12; d_G = 0.05; e_G = 5.4; f_G = 0.22
L = 0